CGP 48369
Rattus norvegicus, Comparative Toxicogenomics Database, MeSH C087223

CGP 48369 results in increased activity of protein:
- Edn1 (PMID 7528292)
